Curated chemical-gene interactions, Comparative Toxicogenomics Database
Organism: Oryctolagus cuniculus

Interactions in context:
- the compound deficiency inhibits the reaction [SLC5A1 protein results in increased transport of Glucose] (PMID 10945831)
- the compound deficiency inhibits the reaction [SLC5A1 protein results in increased transport of spiraeoside analog] (PMID 10945831)

Effects on cell and tissue processes:
- the compound inhibits the reaction [acetyl phosphate results in increased positive regulation of sequestering of calcium ion], in Muscle, Skeletal, Sarcoplasmic Reticulum, Intracellular Membranes (PMID 7673132)

Compound: Sodium (MeSH D012964)
